Relations of Homo sapiens PRIM1 in Comparative Toxicogenomics Database, through Pathway Commons
Gene-to-gene relations here were derived automatically, often by joining two papers through a shared chemical. They need not mean that one gene acts on the other.

PRIM1 has its expression controlled by AHR.
PRIM1 is affected by (-)-demecolcine [PMID 23649840]; (-)-epigallocatechin 3-gallate [PMID 22079256]; 17beta-estradiol [PMID 16474171, 18310284, 19167446]; 2,3,7,8-tetrachlorodibenzodioxine [PMID 16714409, 21802500, 34747641]; 2-palmitoylglycerol [PMID 37199045]; Copper [PMID 20971185]; Dasatinib [PMID 20579391]; Enterolactone [PMID 19167446]; Manganese [PMID 17175027]; N(alpha)-methyl-L-tryptophan [PMID 31054353]; Resveratrol [PMID 15767336, 19167446]; S-(1,2-dichlorovinyl)-L-cysteine [PMID 35811015]; Vincristine [PMID 23649840]; aflatoxin B1 [PMID 30157460]; all-trans-retinoic acid [PMID 33167477]; azathioprine [PMID 22623647]; benzo[a]pyrene [PMID 20064835, 21802500]; benzo[a]pyrene diol epoxide I [PMID 20382639]; bis(2-chloroethyl) sulfide [PMID 25102026]; bisphenol A [PMID 16474171, 21786754, 25181051, 29275510, 30816183, 30903817 and 3 more]; calcitriol [PMID 21592394]; cannabidiol [PMID 36519830]; cisplatin [PMID 27594783]; cobalt dichloride [PMID 19320972]; copper(II) sulfate [PMID 19549813].
PRIM1 is affected by coumestrol [PMID 19167446]; cyclosporin A [PMID 20106945, 25562108, 27989131]; dicrotophos [PMID 28302478]; dioxygen [PMID 27103661]; folic acid [PMID 24657277]; genistein [PMID 16474171]; kojic acid [PMID 16595896]; lipopolysaccharide [PMID 35811015]; lucanthone [PMID 21148553]; manganese(II) chloride [PMID 17175027]; methotrexate [PMID 24657277]; methyl methanesulfonate [PMID 23649840]; methylmercury chloride [PMID 28001369]; nickel atom [PMID 23195993]; ozone [PMID 35430440]; palbociclib [PMID 22869556]; paracetamol [PMID 22230336, 33387578]; phenethyl isothiocyanate [PMID 26678675]; phytoestrogen [PMID 18310284]; polychlorobiphenyl [PMID 16474171]; potassium chromate [PMID 22079256]; silicon dioxide [PMID 25351596, 25895662]; simvastatin [PMID 17428261]; sodium arsenite [PMID 30528433]; sunitinib [PMID 31533062].
PRIM1 is affected by temozolomide [PMID 31758290]; testosterone [PMID 21592394]; troglitazone [PMID 19140230]; tunicamycin [PMID 29453283]; urethane [PMID 28818685]; valproic acid [PMID 29154799]; vorinostat [PMID 27188386].